Biosynthetic pathway of melatonin (MLT)
Melatonergic drugs in development. Alessia Carocci, et al. Clin Pharmacol. 2014;6:127-137. PMC4172069, F1

Text mining of the figure suggests these Homo sapiens genes: MALT1
